# Josamycin (JP18/USAN/INN)
KEGG drug D01235
Also called: Leucomycin A3; JM

Properties:
  Formula: C42H69NO15
  Exact mass: 827.4667
  Mol weight: 827.99
  Source: Streptomyces narbonensis

Efficacy:
  Antibacterial, Protein biosynthesis inhibitor

Targets:
  50S ribosomal subunit

Pathways of the targets:
  Ribosome (ko03010)

Interactions:
  CYP inhibition: CYP3A4

Class:
  Antibacterial
  DG01551  Macrolide antibiotic
  DG01876  16-Membered ring macrolide antibiotic
  Metabolizing enzyme inhibitor
  DG02852  CYP3A/CYP3A4 inhibitor
  DG01522  CYP3A4 inhibitor

Classification:
  Anatomical Therapeutic Chemical (ATC) classification > J ANTIINFECTIVES FOR SYSTEMIC USE > J01 ANTIBACTERIALS FOR SYSTEMIC USE > J01F MACROLIDES, LINCOSAMIDES AND STREPTOGRAMINS > J01FA Macrolides > J01FA07 Josamycin
  Drug groups > Antibacterial > DG01551  Macrolide antibiotic > DG01876  16-Membered ring macrolide antibiotic > DG00604  Josamycin
  Drug groups > Metabolizing enzyme inhibitor > DG02852  CYP3A/CYP3A4 inhibitor > DG01522  CYP3A4 inhibitor > DG00604  Josamycin
  Antimicrobials > Antibacterials > Protein biosynthesis inhibitor > Macrolide
  Drugs listed in the Japanese Pharmacopoeia > Chemicals
  Drug metabolizing enzymes and transporters [br08309.html] > Drug metabolizing enzymes
  Prodrugs [br08324.html]

Comment:
  Same as: C12662
  ATC code: J01FA07
  Chemical structure group: DG00604

Cross-references:
  CAS: 16846-24-5
  PubChem: 7848298
  ChEBI: 31739
  LigandBox: D01235
  NIKKAJI: J979B
